MetaCyc pathway class: L-threonine Degradation

ModelSEED biochemistry holds 20 reactions in this class.

Broader classes: Proteinogenic Amino Acid Degradation; Amino Acid Degradation; Degradation/Utilization/Assimilation

Pathways whose reactions all fall in this class (9):
- aminopropanol phosphate biosynthesis I (2 reactions)
- glycine biosynthesis IV (1 reactions)
- L-isoleucine biosynthesis I (from threonine) (7 reactions)
- L-threonine degradation I (6 reactions)
- L-threonine degradation II (2 reactions)
- L-threonine degradation III (to methylglyoxal) (3 reactions)
- L-threonine degradation IV (2 reactions)
- L-threonine degradation V (2 reactions)
- superpathway of L-threonine metabolism (18 reactions)